MNXR206363: reaction in the MetaNetX namespace

Reaction: 1-phosphatidyl-1D-myo-inositol 3-phosphate(3-) (MNXM1560693) + ATP (MNXM3) = 1-phosphatidyl-1D-myo-inositol 3,4-bisphosphate(5-) (MNXM1564050) + ADP (MNXM40333)
Not balanced or not checked.
Compounds:
- 1-phosphatidyl-1D-myo-inositol 3-phosphate(3-) (MNXM1560693; vmhM:pail3p_hs), C11H20O16P2, charge 0, SMILES O=C(O)C[C@H](COP(=O)(O)O[C@@H]1[C@H](O)[C@H](OP(=O)(O)O)[C@@H](O)[C@H](O)[C@H]1O)C(=O)O
- ATP (MNXM3; chebi:30616), C10H12N5O13P3, charge -4, SMILES NC1=NC=NC2=C1N=CN2[C@@H]1O[C@H](COP(=O)([O-])OP(=O)([O-])OP(=O)([O-])[O-])[C@@H](O)[C@H]1O
- 1-phosphatidyl-1D-myo-inositol 3,4-bisphosphate(5-) (MNXM1564050; vmhM:pail34p_hs), C11H14O19P3*2, charge -5, SMILES [*]C(=O)OC[C@H](COP(=O)([O-])O[C@H]1[C@H](O)[C@@H](O)[C@H](OP(=O)([O-])[O-])[C@@H](OP(=O)([O-])[O-])[C@H]1O)OC([*])=O
- ADP (MNXM40333; chebi:456216), C10H12N5O10P2, charge -3, SMILES NC1=NC=NC2=C1N=CN2[C@@H]1O[C@H](COP(=O)([O-])OP(=O)([O-])[O-])[C@@H](O)[C@H]1O

The same reaction in each source database:
- VMH PI3P4K: ATP + 1-phosphatidyl-1D-myo-inositol 3-phosphate(3-) => h + ADP + 1-phosphatidyl-1D-myo-inositol 3,4-bisphosphate(5-)
- VMH PI3P4Kn: ATP + 1-phosphatidyl-1D-myo-inositol 3-phosphate(3-) => h + ADP + 1-phosphatidyl-1D-myo-inositol 3,4-bisphosphate(5-)
